Signed pathway graph from NCI-PID. Organism: Homo sapiens.

- GTP activates or gives rise to (+) GDP; RhoA/GTP
- ER alpha/Gai/GDP/Gbeta gamma activates or gives rise to (+) SRC; eNOS
- Gai/GDP is a complex of ER alpha/Gai/GDP/Gbeta gamma, E2
- SRC activates or gives rise to (+) MMP2; MMP9 107-707
- MMP9 107-707 activates or gives rise to (+) HBEGF
- MMP2 activates or gives rise to (+) HBEGF
- GNB1/GNG2 is a complex of Gq family/GDP/Gbeta gamma, G13/GDP/Gbeta gamma, ER alpha/Gai/GDP/Gbeta gamma, E2, GTP, Gs family/GDP/Gbeta gamma
- L-arginine activates or gives rise to (+) NADP; NO; L-citrulline
- NADPH activates or gives rise to (+) NADP; NO; L-citrulline
- O2 activates or gives rise to (+) NADP; NO; L-citrulline
- NO promotes (+) vasodilation (process)
- NO suppresses (-) cell adhesion (process)
- PI-4-5-P2 activates or gives rise to (+) IP3; DAG; PI-3-4-5-P3
- IP3 activates or gives rise to (+) Ca2+
- RhoA/GDP activates or gives rise to (+) GDP; RhoA/GTP
- GDP is released or formed from Gq family/GDP/Gbeta gamma, G13/GDP/Gbeta gamma, GTP, Gs family/GDP/Gbeta gamma
- E2/ERA-ERB (dimer) is a complex of ERA-ERB, E2
- Gs family/GTP is a complex of E2/ERA-ERB (dimer), GTP, Gs family/GDP/Gbeta gamma
- Gs family/GTP promotes (+) cAMP biosynthetic process (process)
- Gq family/GTP is a complex of E2/ERA-ERB (dimer), GTP, Gq family/GDP/Gbeta gamma
- Gq family/GTP activates or gives rise to (+) PLC beta
- PLC beta activates or gives rise to (+) DAG
- E2/ER alpha (dimer) is a complex of ESR1, ER alpha/Gai/GDP/Gbeta gamma, E2
- G13/GTP is a complex of E2/ER alpha (dimer), GTP, G13/GDP/Gbeta gamma
- G13/GTP activates or gives rise to (+) RhoA/GTP
- E2/ER beta (dimer) is a complex of E2, ESR2
- E2/ER beta (dimer) activates or gives rise to (+) E2/ER beta (dimer); MAPK11; eNOS
- E2/ER beta (dimer) promotes (+) JNK cascade (process)
- Monocyte promotes (+) cell adhesion (process)
- E2/ER alpha (dimer)/PELP1 is a complex of PELP1, E2/ER alpha (dimer)
- E2/ER alpha (dimer)/PELP1/Src is a complex of SRC, E2/ER alpha (dimer)/PELP1
- E2/ER alpha (dimer)/PELP1/Src activates or gives rise to (+) E2/ER alpha (dimer)/PELP1/Src
- E2/ER alpha (dimer)/PELP1/Src/PI3K is a complex of PI3K, E2/ER alpha (dimer)/PELP1/Src
- E2/ER alpha (dimer)/PELP1/Src/PI3K activates or gives rise to (+) PI-3-4-5-P3; AKT1
- PI-3-4-5-P3 activates or gives rise to (+) AKT1
- RAS family/GTP activates or gives rise to (+) RhoA/GTP
- RhoA/GTP activates or gives rise to (+) ROCK2
- ROCK2 activates or gives rise to (+) MSN
- MSN promotes (+) pseudopodium formation (process); ruffle organization (process)
- MSN suppresses (-) regulation of stress fiber formation (process)
- E2/ER alpha (dimer)/Striatin is a complex of STRN, E2/ER alpha (dimer)
- E2/ER alpha (dimer)/Striatin activates or gives rise to (+) AKT1
- E2/ER alpha (dimer)/Striatin promotes (+) MAPKKK cascade (process)
- AKT1 activates or gives rise to (+) eNOS
- AKT1 suppresses (-) apoptosis (process)
- eNOS activates or gives rise to (+) L-citrulline
- E2/ER alpha (dimer)/PELP1/Src/p130 Cas is a complex of p130 Cas, E2/ER alpha (dimer)/PELP1/Src
- E2/ER alpha (dimer)/PELP1/Src/p130 Cas promotes (+) MAPKKK cascade (process)
- E2/ER alpha (dimer)/PELP1/Src/p52 SHC is a complex of p52 SHC, E2/ER alpha (dimer)/PELP1/Src
- E2/ER alpha (dimer)/PELP1/Src/p52 SHC/GRB2/SOS1 is a complex of GRB2/SOS1, E2/ER alpha (dimer)/PELP1/Src/p52 SHC
- E2/ER alpha (dimer)/PELP1/Src/p52 SHC/GRB2/SOS1 promotes (+) MAPKKK cascade (process)
- IGF-1R heterotetramer/IGF1 is a complex of E2/ER alpha (dimer)/PELP1/Src/p52 SHC, IGF1, IGF-1R heterotetramer

Genes (18): AKT1, ESR1, ESR2, GNB1, GNG2, GRB2, HBEGF, IGF1, MAPK11, MMP2, MMP9, MSN, NOS3, PELP1, ROCK2, SOS1, SRC, STRN

Pathway: Plasma membrane estrogen receptor signaling